Targeting matrix metalloproteases in diabetic wound healing
Targeting matrix metalloproteases in diabetic wound healing. Junren Chen, et al. Front Immunol. 2023;14:1089001. PMC9981633, F1

Roles of MMPs in regulating inflammation-related cross-talks among keratinocytes, macrophage, and fibroblast during diabetic wound healing. (AGEs stimulates the activation of Notch-1/NICD/NF-κB, RAGE/ERK1/2, and MAPK signaling pathways in keratinocytes, which gives rise to the up-regulation of MMP-9. MMP-9 released by keratinocytes suppresses the recruitment of EPCs through down-regulating the expression of CXCL-12. In addition, TNF-α, IL-6, and other pro-inflammatory cytokines secretes by M2 macrophage elevate TIMP-1 and reduce of MMP-1, resulting in the suppressed migration of keratinocytes. Intriguingly, IL-6 also inhibits the migration as well as proliferation of fibroblast via promoting the expression of MMP-2 and MMP-9, while decreasing the levels of TIMP-2 through activating IL-6R/p38 pathway.).

Candidate Homo sapiens genes, from OCR of the figure and alias matching: NOTCH1, CXCL12, CXCL9, CXCL10, CXCL16, CD86, CD80, TIMP2, MMP1
Candidate Mus musculus genes, from OCR of the figure and alias matching: Notch1, Cxcl12, Cxcl9, Cxcl10, Cxcl16, Tlr4, Cor, Cd86, Cd80
